Autophagy by the Glycogen Synthase Kinase-3 (GSK-3) Signaling Pathway
Regulation of Autophagy by the Glycogen Synthase Kinase-3 (GSK-3) Signaling Pathway. Hsuan-Yeh Pan, et al. Int J Mol Sci. 2022 Feb;23(3):1709. PMC8836041, F2

Regulation of TFEB nuclear export by mTORC1 and GSK-3β. Studies have shown that phosphorylation of TFEB at ser142 by mTORC1 and ERK primes TFEB for phosphorylation at ser138 by GSK-3β (panels 1–2) [,]. Phosphorylation of TFEB at ser142 and ser138 facilitates the interaction of CRM1 and TFEB (panel 3), which leads to the translocation of TFEB from nucleus to cytosol (panel 4) [].

Possible Homo sapiens genes, matched automatically to the figure's text: TFEB, NES, GSK3B
